Dnajb6 (MGI:MGI:1344381)
Organism: Mus musculus
Type: Gene Ontology causal activity model

Annotated activities:
- Dnajb6 has DNA binding [PMID 16260608]
- Dnajb6 acts causally upstream of or within chorio-allantoic fusion [PMID 10021343]
- Dnajb6 acts causally upstream of or within protein localization to nucleus [PMID 18373498]
- Dnajb6 acts causally upstream of or within chorion development (results in development of chorion) [PMID 21972064]
- Dnajb6 acts causally upstream of or within protein folding [GO_REF:0000008]
- Dnajb6 acts causally upstream of or within syncytiotrophoblast cell differentiation involved in labyrinthine layer development (results in acquisition of features of trophoblast cell) [PMID 21972064]
- Dnajb6 acts causally upstream of or within negative regulation of DNA-templated transcription [PMID 16260608]
- Dnajb6 acts causally upstream of or within extracellular matrix organization (occurs in chorion) [PMID 21972064]
- Dnajb6 acts causally upstream of or within actin cytoskeleton organization [PMID 21972064]
- Dnajb6 has protein binding; input Alkbh1 [PMID 18163532]
- Dnajb6 has protein binding; input Hdac4 [PMID 18163532]
- Dnajb6 has protein binding; input Hdac7 [PMID 16260608]
- Dnajb6 has protein binding; input Hdac5 [PMID 16260608]
- Dnajb6 has protein binding; input Nfatc3 [PMID 16260608]
- Dnajb6 has protein folding chaperone [GO_REF:0000008]
Other statements:
- Dnajb6 (located in cytoplasm) [PMID 16260608]
- Dnajb6 (located in nucleus) [PMID 16260608]